urate conversion to allantoin I

Organisms with evidence: Arabidopsis thaliana col, Danio rerio, Delftia acidovorans, Glycine max, Mus musculus, Pseudomonas aeruginosa
Source: MetaCyc

Identifier: PWY-5691
Pathway class: Urate Degradation
Part of: superpathway of purines degradation in plants; ureide biosynthesis
Linked pathways: (S)-(+)-allantoin -> Allantoin Degradation
Expected taxonomic range: Bacteria; Eukaryota
Key reactions: urate hydroxylase
References: PMID 20826786, 17567580, 20511299, 23760935, 20167108, 16462750, 12481089, 10567345, 11891236, 16317038

Summary:
The purine degradation pathway plays an important role in nitrogen metabolism in most organisms. The final product of de novo purine biosynthesis, IMP, is degraded through sequential enzymatic steps into urate, which contains a high level of nitrogen [PMID 11891236] (see purine nucleotides degradation I (plants)). In most organisms, including some bacteria, plants, and certain animals, urate is metabolized via a common pathway, producing the stereospecific form (S)-(+)-allantoin as the final product [PMID 16317038]. Some organisms that are not able to degrade urate include humans, apes, birds and reptiles [PMID 16462750].

It has previously been thought that allantoin is formed from urate in a single step, catalyzed by sepiapterin reductase. However, it is now established that the process involves three different enzymes [PMID 16462750]. In the first step of the pathway urate is oxidized to 5-hydroxyisourate. The oxidation can be carried out by two distinct enzymes: eukaryotes and some bacteria use EC 1.7.3.3, factor-independent urate hydroxylase, as described in this pathway variant [Modric92, Kahn97], while some prokaryotes possess EC 1.14.13.113, FAD-dependent urate hydroxylase, as described in urate degradation to allantoin II [PMID 23760935].

5-hydroxyisourate is relatively unstable, and indeed decomposes in vitro to yield allantoin. However, this spontaneous reaction is unlikely to be physiologically relevant, because spontaneous decomposition yields racemic allantoin, while organisms contain mostly the (S)-(+)-allantoin enantiomer.

An enzyme that catalyzes the hydrolysis of the N1-C6 bond of 5-hydroxyisourate, forming 2-oxo-4-hydroxy-4-carboxy-5-ureidoimidazoline, has been discovered and isolated from Glycine max [PMID 10567345]. An enzyme that catalyzes the decarboxylation of 2-oxo-4-hydroxy-4-carboxy-5-ureidoimidazoline to (S)-(+)-allantoin was first discovered in mouse [PMID 16462750] and later purified from Arabidopsis thaliana col [PMID 20167108, 20511299], Bacillus subtilis [PMID 17567580] and Klebsiella pneumoniae pneumoniae MGH 78578 [PMID 20826786].

This pathway is part of various metaboilc processes, including both degradative pathways, such as the degradation of purines to glyoxylate and urea or ammonia, and biosynthetic pathways, such as the plant biosynthesis of ureides, which is part of the mechanism used by tropical legumes to trasport the nitrogen fixed by their bacterial symbionts in the root nodules to the rest of the plant (see ureide biosynthesis).

Reaction steps:
1. urate + oxygen + H2O => (S)-5-hydroxyisourate + hydrogen peroxide (EC 1.7.3.3; URATE-OXIDASE-RXN)
   enzyme: urate hydroxylase [Glycine max], encoded by UOX (P04670); cofactors: Cu2+; inhibited by xanthine (competitive)
2. (S)-5-hydroxyisourate + H2O => (S)-2-oxo-4-hydroxy-4-carboxy-5-ureidoimidazoline + H+ (EC 3.5.2.17; 3.5.2.17-RXN)
   enzyme: hydroxyisourate hydrolase [Klebsiella oxytoca], encoded by hpxT (B5B0J9)
   enzyme: 5-hydroxyisourate hydrolase [Escherichia coli], encoded by hiuH (b1970); located in periplasm (sensu Gram-negative Bacteria)
   enzyme: hydroxyisourate hydrolase [Glycine max], encoded by HIUHase (Q8S3J3); located in peroxisomal lumen
   enzyme: hydroxyisourate hydrolase [Arabidopsis thaliana], encoded by AT5G58220 (At5g58220)
3. H+ + (S)-2-oxo-4-hydroxy-4-carboxy-5-ureidoimidazoline => (S)-(+)-allantoin + CO2 (EC 4.1.1.97; RXN-6201)
   enzyme: 5-hydroxy-2-oxo-4-ureido-2,5-dihydro-1H imidazole-5-carboxylate decarboxylase [Klebsiella pneumoniae], encoded by hpxQ (B6D1N6); inhibited by allopurinol (competitive)
   enzyme: OHCU decarboxylase [Arabidopsis thaliana], encoded by AT5G58220 (At5g58220)

Genes (6): UOX, hpxT, hiuH, HIUHase, AT5G58220, hpxQ
